Organism: Homo sapiens
Source: UniProt tissue, tissue

Members (3):
1. MS4A6A, SMIM1, ULBP1

Category: Erythroleukemia cell lines